(R)-2-hydroxyglutarate dehydrogenase
KEGG ortholog K26063
Symbol: ydiJ
EC: 1.1.-.-

## Reactions catalysed
- (R)-2-Hydroxyglutarate <=> 2-Oxoglutarate (R13036)

## Pathways
- Lysine degradation (map00310)
- Metabolic pathways (map01100)
- Microbial metabolism in diverse environments (map01120)

## Modules
- Lysine degradation, bacteria, L-lysine => D-lysine => succinate (M00960)

## Genes in model organisms
- Escherichia coli K-12 MG1655: ydiJ
